Automatic matches of the figure's words to Homo sapiens gene names (unchecked): AN, ERF, MYB

Caption: Determination of key defensive mechanisms taking place in Qingliu sheaths under BPH infestation. a GO enrichment of upregulated genes identified in Qingliu sheaths in response to BPH infestation. Enriched GO terms from biological process (BP), cellular component (CC) and molecular function (MF) GO categories are shown with bar length depicting enrichment significance and color intensity of bars depicting gene number. MapMan pathway annotation of DEGs with respect to b receptor kinases, c biotic stress and d overview of metabolism. Upregulated genes are shown in red and downregulated genes are shown in blue
Paper: Transcriptomics identifies key defense mechanisms in rice resistant to both leaf-feeding and phloem feeding herbivores. Yi Li, et al. BMC Plant Biol. 2021;21:306. PMC8243607, F6
Pathway figure: Transcriptomics identifies key defense mechanisms in rice resistant to both leaf-feeding and phloem feeding herbivores
